Pathway figure: Signalling pathways involved in the induction of astrocyte specification/differentiation
Paper: Specification of CNS glia from neural stem cells in the embryonic neuroepithelium. Nicoletta Kessaris, et al. Philos Trans R Soc Lond B Biol Sci. 2008 Jan 12;363(1489):71-85. PMC2605487, F2
Automatic matches of the figure's words to Homo sapiens gene names (unchecked): CNTF, LIF, LIFR, SMAD1, STAT3, SMAD4, GFAP

Caption: Signalling pathways involved in the induction of astrocyte specification/differentiation. Astrocyte differentiation is thought to be induced via cytokine and/or BMP signalling pathways. Cytokines (LIF or CNTF) induce dimerization of the LIF receptor (LIFR) with co-receptor gp130, leading to phosphorylation and activation of Janus kinases (Jaks). Receptor dimerization also creates docking sites for the transcription factor Stat3, which is tyrosine phosphorylated by Jaks. The phosphorylated Stats dimerize and move into the nucleus, recruiting p300 and binding to specific sequences in the GFAP promoter. BMP dimers induce the tetramerization of the BMPR-I and BMPR-II receptors, which are serine–threonine kinases. BMPR-II then phosphorylates and activates BMPR-I, which phosphorylates Smad1. Phosphorylated Smad1 associates with Smad4 (unknown stoichiometry) and the complex moves into the nucleus, recruiting p300 and CBP, which probably bind directly to the GFAP promoter and initiate transcription. Smads and Stats bind opposite ends of p300, which presumably allows synergistic integration of LIF/CNTF and BMP signalling pathways. These signalling pathways can be inhibited by neurogenins, which are thought to act by blocking Stat dimerization and also by sequestering p300. The activity of neurogenin can be inhibited, in an undefined manner, by growth hormone. Notch signalling (via the cleaved/released intracellular domain) might also interact with the Stat pathway. See text for a fuller description.
